ubiquinone-8 + NADPH + H(+) = ubiquinol-8 + NADP(+)
Rhea reaction RHEA:29111

Left side:
- ubiquinone-8: CHEBI:61683; formula C49H74O4, charge 0; SMILES COC1=C(OC)C(=O)C(C/C=C(\C)CC/C=C(\C)CC/C=C(\C)CC/C=C(\C)CC/C=C(\C)CC/C=C(\C)CC/C=C(\C)CCC=C(C)C)=C(C)C1=O
- NADPH [NADPH(4−)]: CHEBI:57783; formula C21H26N7O17P3, charge -4; SMILES NC(=O)C1=CN([C@@H]2O[C@H](COP(=O)([O-])OP(=O)([O-])OC[C@H]3O[C@@H](n4cnc5c(N)ncnc54)[C@H](OP(=O)([O-])[O-])[C@@H]3O)[C@@H](O)[C@H]2O)C=CC1
- H(+) [hydron]: CHEBI:15378; formula H, charge 1; SMILES [H+]
Right side:
- ubiquinol-8: CHEBI:61682; formula C49H76O4, charge 0; SMILES COc1c(O)c(C)c(C/C=C(\C)CC/C=C(\C)CC/C=C(\C)CC/C=C(\C)CC/C=C(\C)CC/C=C(\C)CC/C=C(\C)CCC=C(C)C)c(O)c1OC
- NADP(+) [NADP(3−)]: CHEBI:58349; formula C21H25N7O17P3, charge -3; SMILES NC(=O)c1ccc[n+]([C@@H]2O[C@H](COP(=O)([O-])OP(=O)([O-])OC[C@H]3O[C@@H](n4cnc5c(N)ncnc54)[C@H](OP(=O)([O-])[O-])[C@@H]3O)[C@@H](O)[C@H]2O)c1
Reaction SMILES (left to right): COC1=C(OC)C(=O)C(C/C=C(\C)CC/C=C(\C)CC/C=C(\C)CC/C=C(\C)CC/C=C(\C)CC/C=C(\C)CC/C=C(\C)CCC=C(C)C)=C(C)C1=O.NC(=O)C1=CN([C@@H]2O[C@H](COP(=O)([O-])OP(=O)([O-])OC[C@H]3O[C@@H](N4C=NC5=C4N=CN=C5N)[C@H](OP(=O)([O-])[O-])[C@@H]3O)[C@@H](O)[C@H]2O)C=CC1.[H+]>>COC1=C(O)C(C)=C(C/C=C(\C)CC/C=C(\C)CC/C=C(\C)CC/C=C(\C)CC/C=C(\C)CC/C=C(\C)CC/C=C(\C)CCC=C(C)C)C(O)=C1OC.NC(=O)C1=CC=C[N+]([C@@H]2O[C@H](COP(=O)([O-])OP(=O)([O-])OC[C@H]3O[C@@H](N4C=NC5=C4N=CN=C5N)[C@H](OP(=O)([O-])[O-])[C@@H]3O)[C@@H](O)[C@H]2O)=C1
Status: approved, chemically balanced.

Literature: PMID:15613473
